ModelSEED biochemistry: EC 1.5.98

5 reactions.

rxn20187 | MERMBARK-RXN.c | 5-Methyl-H4SPT + Oxidized-Factor-F420 <=> 5,10-Methylene-H4SPT + Reduced-Factor-F420 | EC 1.5.98.-, 1.5.99.-; MetaCyc MERMBARK-RXN
rxn17255 | methylenetetrahydromethanopterin dehydrogenase | H+ + 5,10-Methylenetetrahydromethanopterin + Oxidized-Factor-F420 <=> 5,10-Methenyltetrahydromethanopterin + Reduced-Factor-F420 | EC 1.5.98.1, 1.5.99.9; MetaCyc 1.5.99.9-RXN; also called 5,10-methylenetetrahydromethanopterin dehydrogenase; 5,10-methylenetetrahydromethanopterin:coenzyme-F420 oxidoreductase; N5,N10-methylenetetrahydromethanopterin dehydrogenase
rxn03085 | 5,10-Methylenetetrahydromethanopterin:coenzyme-F420 oxidoreductase | Reduced coenzyme F420 + 5,10-Methylenetetrahydromethanopterin <=> Coenzyme F420 + 5-Methyl-H4MPT | EC 1.5.98.2, 1.5.99.11; KEGG R04464
rxn20192 | methylene-H4MPT reductase | 5-Methyl-H4MPT + Oxidized-Factor-F420 <=> 5,10-Methylenetetrahydromethanopterin + Reduced-Factor-F420 | EC 1.5.98.2, 1.5.99.11; MetaCyc METHELENE-THMPT-OXI-RXN; also called 5,10-methylenetetrahydromethanopterin cyclohydrolase; 5,10-methylenetetrahydromethanopterin reductase; 5-methyltetrahydromethanopterin:coenzyme-F420 oxidoreductase; N5,N10-methylenetetrahydromethanopterin reductase
rxn24614 | RXN-8106.c | Methanophenazine + Reduced-Factor-F420 <=> Dihydromethanophenazine + Oxidized-Factor-F420 | EC 1.5.98.3; MetaCyc RXN-8106